Reaction: NADP+ + 2 gamma-L-Glutamyl-L-cysteine <-> H+ + NADPH + Bis-gamma-glutamylcystine (SABIO-RK)